Relations of Homo sapiens PSMD10 in Comparative Toxicogenomics Database, through Pathway Commons
Pathway Commons computed the links between genes from records about chemicals. Many just mean that two genes share a chemical or a treatment in the cited papers.

PSMD10 has its expression controlled by FGF2 [PMID 37664457].
PSMD10 has its state changed by AQP7 [PMID 11972053, 32406909]; AQP9 [PMID 11972053, 19341753, 32406909]; AS3MT [PMID 28537708, 32406909]; CTSL [PMID 23968587, 32406909]; GSTO1 [PMID 16930657, 32406909]; OGA; PNP [PMID 12928150, 19248796, 32406909]; SLCO1B1 [PMID 16479312, 32406909].
PSMD10 is affected by 2,2',4,4'-Tetrabromodiphenyl ether [PMID 31675489]; 2,4,6-tribromophenol [PMID 31675489]; 2,4-dibromophenyl 2,4,6-tribromophenyl ether [PMID 31675489]; 3,3',5,5'-tetrabromobisphenol A [PMID 31675489]; 4,4'-sulfonyldiphenol [PMID 34186270]; aflatoxin B1 [PMID 27153756]; arsenite(3-) [PMID 32406909]; benzo[a]pyrene [PMID 27901495]; benzo[a]pyrene diol epoxide I [PMID 20018196]; bisphenol A [PMID 31675489]; bisphenol F [PMID 34186270]; copper(II) sulfate [PMID 19549813]; cyclosporin A [PMID 20106945]; decabromodiphenyl ether [PMID 31675489]; dicrotophos [PMID 28302478]; enzyme inhibitor [PMID 23301498]; ivermectin [PMID 32959892]; microcystin RR [PMID 19111056]; ozone [PMID 35430440]; picoxystrobin [PMID 33512557]; rotenone [PMID 33512557]; sodium arsenite [PMID 29319823].
PSMD10 is in a complex with G3BP1.